Relations of Homo sapiens SEC11A in Comparative Toxicogenomics Database, through Pathway Commons
Pathway Commons computed the links between genes from records about chemicals. Many just mean that two genes share a chemical or a treatment in the cited papers.

SEC11A has its state changed by AQP7 [PMID 11972053, 32406909]; AQP9 [PMID 11972053, 19341753, 32406909]; AS3MT [PMID 28537708, 32406909]; CTSL [PMID 23968587, 32406909]; GSTO1 [PMID 16930657, 32406909]; PNP [PMID 12928150, 19248796, 32406909]; SLCO1B1 [PMID 16479312, 32406909].
SEC11A is affected by arsenite(3-) [PMID 32406909]; azoxystrobin [PMID 33512557]; bisphenol A [PMID 33376534]; chloropicrin [PMID 26352163]; cisplatin [PMID 27594783]; dicrotophos [PMID 28302478]; disodium selenite [PMID 18175754]; ivermectin [PMID 32959892]; picoxystrobin [PMID 33512557]; pyrimidifen [PMID 33512557]; rotenone [PMID 33512557]; testosterone [PMID 33359661].
SEC11A is in a complex with G3BP1.